Fatty acid overload in the hepatocyte activates the protein kinase c- epsilon (PKCE) and/or c-Jun N-terminal kinase (JNK-1), with subsequent impairment of phosphorylation of the insulin receptor substrate (IRS)-1 and IRS-2
The Role of Lipid and Lipoprotein Metabolism in Non-Alcoholic Fatty Liver Disease. Francesco M. Perla, et al. Children (Basel). 2017 Jun;4(6):46. PMC5483621, Figure 1

Fatty acid overload in the hepatocyte activates the protein kinase c- epsilon (PKC-ε) and/or c-Jun N-terminal kinase (JNK-1), with subsequent impairment of phosphorylation of the insulin receptor substrate (IRS)-1 and IRS-2. This results in impairment of the insulin signaling pathway. The decreased insulin action on glycogen synthase induces increased glucose secretion. Yet, fat accumulation stimulates neoglucogenesis further increasing the hepatic glucose secretion. The hepatocyte’s attempt to dispose of excessive triglyceride accumulation through increased VLDL secretion, is ineffective, further contributing to accumulation of liver fat. DNL: de novo lipogenesis.

Automatic matches of the figure's words to Homo sapiens gene names (unchecked): DNASE2, IRS2, CD36, MAPK8
